A compound

[Properties]
  Formula: C41H46N4O16
  Exact mass: 850.2909
  Mol weight: 850.82

[Reactions]
  S-Adenosyl-L-methionine + Uroporphyrinogen III <=> S-Adenosyl-L-homocysteine + this compound (R07237, EC 2.1.1.107)
  S-Adenosyl-L-methionine + this compound <=> S-Adenosyl-L-homocysteine + Precorrin 2 (R07238, EC 2.1.1.107)

This compound is Precorrin 1.
KEGG compound C15527

[Cross-references]
  PubChem: 17396519
  NIKKAJI: J2.117.346K
